DNA Repair and Recombination Proteins (part 1 of 2)
KEGG BRITE hierarchy ko03400

## Eukaryotic type
SSBR (single strand breaks repair)
  Direct repair
    K00567 ogt, MGMT; methylated-DNA-[protein]-cysteine S-methyltransferase [EC:2.1.1.63]
    K10859 ALKBH2; DNA oxidative demethylase [EC:1.14.11.33]
    K10860 ALKBH3, DEPC1; mRNA N1-methyladenine demethylase [EC:1.14.11.54]
    K18663 ASCC3; activating signal cointegrator complex subunit 3 [EC:5.6.2.4]
    K01669 phr, PHR1; deoxyribodipyrimidine photo-lyase [EC:4.1.99.3]
  BER (base exicision repair)
    DNA glycosylases
      K03648 UNG, UDG; uracil-DNA glycosylase [EC:3.2.2.27]
      K10861 UDG2, CCNO; uracil-DNA glycosylase 2 [EC:3.2.2.-]
      K20813 TDG; thymine-DNA glycosylase [EC:3.2.2.29]
      K03652 MPG; DNA-3-methyladenine glycosylase [EC:3.2.2.21]
      K10800 SMUG1; single-strand selective monofunctional uracil DNA glycosylase [EC:3.2.2.-]
      K03575 mutY; A/G-specific adenine glycosylase [EC:3.2.2.31]
      K10801 MBD4; methyl-CpG-binding domain protein 4 [EC:3.2.2.-]
      K03660 OGG1; N-glycosylase/DNA lyase [EC:3.2.2.- 4.2.99.18]
      K10567 NEIL1; endonuclease VIII-like 1 [EC:3.2.2.- 4.2.99.18]
      K10568 NEIL2; endonuclease VIII-like 2 [EC:3.2.2.- 4.2.99.18]
      K10569 NEIL3; endonuclease VIII-like 3 [EC:3.2.2.- 4.2.99.18]
      K10773 NTHL1, nth; endonuclease III [EC:3.2.2.- 4.2.99.18]
    AP endonucleases
      K10771 APEX1; AP endonuclease 1 [EC:3.1.11.2]
      K10772 APEX2; AP endonuclease 2 [EC:3.1.11.2]
    Long Patch-BER factors
      DNA polymerase delta complex
        K02327 POLD1; DNA polymerase delta subunit 1 [EC:2.7.7.7]
        K02328 POLD2; DNA polymerase delta subunit 2
        K03504 POLD3; DNA polymerase delta subunit 3
        K03505 POLD4; DNA polymerase delta subunit 4
      DNA polymerase epsilon complex
        K02324 POLE; DNA polymerase epsilon subunit 1 [EC:2.7.7.7]
        K02325 POLE2; DNA polymerase epsilon subunit 2 [EC:2.7.7.7]
        K02326 POLE3; DNA polymerase epsilon subunit 3 [EC:2.7.7.7]
        K03506 POLE4; DNA polymerase epsilon subunit 4 [EC:2.7.7.7]
      K04802 PCNA; proliferating cell nuclear antigen
      K04799 FEN1, RAD2; flap endonuclease-1 [EC:3.1.-.-]
      K10747 LIG1; DNA ligase 1 [EC:6.5.1.1 6.5.1.6 6.5.1.7]
    Short Patch-BER factors
      K02330 POLB; DNA polymerase beta [EC:2.7.7.7 4.2.99.-]
      K10803 XRCC1; DNA-repair protein XRCC1
      K10776 LIG3; DNA ligase 3 [EC:6.5.1.1]
    Other BER factors
      K10862 TDP1; tyrosyl-DNA phosphodiesterase 1 [EC:3.1.4.-]
      K10863 APTX; aprataxin [EC:3.6.1.70 3.6.1.71 3.6.1.72]
      K13295 APLF; aprataxin and PNK-like factor [EC:3.1.-.-]
      K08073 PNKP; bifunctional polynucleotide phosphatase/kinase [EC:3.1.3.32 2.7.1.78]
      K08075 E3.1.3.32; polynucleotide 3'-phosphatase [EC:3.1.3.32]
      K10802 HMGB1; high mobility group protein B1
      K03512 POLL; DNA polymerase lambda [EC:2.7.7.7 4.2.99.-]
      K24070 PARP1; poly [ADP-ribose] polymerase 1 [EC:2.4.2.30]
      K28005 PARP2; poly [ADP-ribose] polymerase 2 [EC:2.4.2.30]
      K10798 PARP3_4; protein mono-ADP-ribosyltransferase 3/4 [EC:2.4.2.-]
  NER (nucleotide excision repair)
    GGR (global genome repair) factors
      XPC-HR23B-CETN2 complex
        K10838 XPC; xeroderma pigmentosum group C-complementing protein
        K10839 RAD23, HR23; UV excision repair protein RAD23
        K10840 CETN2; centrin-2
      Cul4-DDB2 complex
        K03868 RBX1, ROC1; E3 ubiquitin-protein ligase RBX1 [EC:2.3.2.32]
        K10609 CUL4; cullin 4
        K10610 DDB1; DNA damage-binding protein 1
        K10140 DDB2; DNA damage-binding protein 2
      NER4 complex
        K15082 RAD7; DNA repair protein RAD7
        K15083 RAD16; DNA repair protein RAD16
    TCR (transcription coupled repair) factors
      DNA-directed RNA polymerase II complex
        K03006 RPB1, POLR2A; DNA-directed RNA polymerase II subunit RPB1 [EC:2.7.7.6]
        K03010 RPB2, POLR2B; DNA-directed RNA polymerase II subunit RPB2 [EC:2.7.7.6]
        K03011 RPB3, POLR2C; DNA-directed RNA polymerase II subunit RPB3
        K03012 RPB4, POLR2D; DNA-directed RNA polymerase II subunit RPB4
        K03013 RPABC1, RPB5, POLR2E; DNA-directed RNA polymerases I, II, and III subunit RPABC1
        K03014 RPABC2, RPB6, POLR2F; DNA-directed RNA polymerases I, II, and III subunit RPABC2
        K03015 RPB7, POLR2G; DNA-directed RNA polymerase II subunit RPB7
        K03016 RPABC3, RPB8, POLR2H; DNA-directed RNA polymerases I, II, and III subunit RPABC3
        K03017 RPB9, POLR2I; DNA-directed RNA polymerase II subunit RPB9
        K03007 RPABC5, RPB10, POLR2L; DNA-directed RNA polymerases I, II, and III subunit RPABC5
        K03008 RPB11, POLR2J; DNA-directed RNA polymerase II subunit RPB11
        K03009 RPABC4, RPB12, POLR2K; DNA-directed RNA polymerases I, II, and III subunit RPABC4
      Cul4-CSA complex
        K03868 RBX1, ROC1; E3 ubiquitin-protein ligase RBX1 [EC:2.3.2.32]
        K10609 CUL4; cullin 4
        K10610 DDB1; DNA damage-binding protein 1
        K10570 ERCC8, CKN1, CSA; DNA excision repair protein ERCC-8
      Other TCR factor
        K10841 ERCC6, CSB, RAD26; DNA excision repair protein ERCC-6
        K23720 UVSSA; UV-stimulated scaffold protein A
        K25829 ELOF1, ELF1; transcription elongation factor 1
    TFIIH complex
      K10843 ERCC3, XPB; DNA excision repair protein ERCC-3 [EC:5.6.2.4]
      K10844 ERCC2, XPD; DNA excision repair protein ERCC-2 [EC:5.6.2.3]
      K03141 TFIIH1, GTF2H1, TFB1; transcription initiation factor TFIIH subunit 1
      K03142 TFIIH2, GTF2H2, SSL1; transcription initiation factor TFIIH subunit 2
      K03143 TFIIH3, GTF2H3, TFB4; transcription initiation factor TFIIH subunit 3
      K03144 TFIIH4, GTF2H4, TFB2; transcription initiation factor TFIIH subunit 4
      K10845 TTDA, GTF2H5, TFB5; TFIIH basal transcription factor complex TTD-A subunit
      K02202 CDK7; cyclin-dependent kinase 7 [EC:2.7.11.22 2.7.11.23]
      K06634 CCNH; cyclin H
      K10842 MNAT1; CDK-activating kinase assembly factor MAT1
    RPA (replication factor A)
      K07466 RFA1, RPA1, rpa; replication factor A1
      K10739 RFA2, RPA2; replication factor A2
      K10740 RPA3; replication factor A3
      K10741 RPA4; replication factor A4
    Other NER factors
      K10847 XPA; DNA-repair protein complementing XP-A cells
      K10849 ERCC1; DNA excision repair protein ERCC-1
      K10848 ERCC4, XPF; DNA excision repair protein ERCC-4 [EC:3.1.-.-]
      K10846 ERCC5, XPG, RAD2; DNA excision repair protein ERCC-5
      K10747 LIG1; DNA ligase 1 [EC:6.5.1.1 6.5.1.6 6.5.1.7]
      K15075 MET18, MMS19; DNA repair/transcription protein MET18/MMS19
      K27967 CCDC117; coiled-coil domain-containing protein 117
      K24730 CIAO1, CIA1; cytosolic iron-sulfur protein assembly protein CIAO1
      K26403 CIAO2, CIA2, FAM96; cytosolic iron-sulfur assembly component 2
      K03869 CUL3; cullin 3
      K10612 CUL5; cullin 5
      K03872 ELOC, TCEB1; elongin-C
      K03873 ELOB, TCEB2; elongin-B
      K15076 ELOA, TCEB3; elongin-A
      K15077 ELA1; elongin-A
      K26545 UBAP2; ubiquitin-associated protein 2
  MMR (mismatch excision repair)
    Mismatch and loop recognition factors
      K08735 MSH2; DNA mismatch repair protein MSH2
      K08736 MSH3; DNA mismatch repair protein MSH3
      K08737 MSH6; DNA mismatch repair protein MSH6
    MutL homologs
      K10864 PMS1; DNA mismatch repair protein PMS1
      K08734 MLH1; DNA mismatch repair protein MLH1
      K10858 PMS2; DNA mismatch repair protein PMS2
      K08739 MLH3; DNA mismatch repair protein MLH3
    DNA polymerase delta complex
      K02327 POLD1; DNA polymerase delta subunit 1 [EC:2.7.7.7]
      K02328 POLD2; DNA polymerase delta subunit 2
      K03504 POLD3; DNA polymerase delta subunit 3
      K03505 POLD4; DNA polymerase delta subunit 4
    RPA (replication factor A)
      K07466 RFA1, RPA1, rpa; replication factor A1
      K10739 RFA2, RPA2; replication factor A2
      K10740 RPA3; replication factor A3
      K10741 RPA4; replication factor A4
    RFC (replication factor C)
      K10754 RFC1; replication factor C subunit 1
      K10755 RFC2_4; replication factor C subunit 2/4
      K10756 RFC3_5; replication factor C subunit 3/5
    Other MMR factors
      K04802 PCNA; proliferating cell nuclear antigen
      K10746 EXO1; exonuclease 1 [EC:3.1.-.-]
      K10802 HMGB1; high mobility group protein B1
      K10747 LIG1; DNA ligase 1 [EC:6.5.1.1 6.5.1.6 6.5.1.7]
      K24755 WDR76, CMR1; WD repeat-containing protein 76
DSBR (double strand breaks repair)
  HR (homologous recombination)
    MRN(MRX) complex
      K10865 MRE11; double-strand break repair protein MRE11
      K10866 RAD50; DNA repair protein RAD50 [EC:3.6.-.-]
      K10867 NBN, NBS1; nibrin
      K10868 XRS2; DNA repair protein XRS2
    BRCA1-core complex
      K10605 BRCA1; breast cancer type 1 susceptibility protein [EC:2.3.2.27]
      K10683 BARD1; BRCA1-associated RING domain protein 1
    BRCA1-A complex
      K10605 BRCA1; breast cancer type 1 susceptibility protein [EC:2.3.2.27]
      K20774 FAM175A, ABRA1; BRCA1-A complex subunit Abraxas
      K20775 UIMC1, RAP80; BRCA1-A complex subunit RAP80
      K20776 BABAM, NBA1, MERIT40; BRISC and BRCA1-A complex member 1
      K12173 BRE, BRCC45; BRCA1-A complex subunit BRE
      K11864 BRCC3, BRCC36; BRCA1/BRCA2-containing complex subunit 3 [EC:3.4.19.-]
    BRCA1-B complex
      K10605 BRCA1; breast cancer type 1 susceptibility protein [EC:2.3.2.27]
      K15362 BRIP1, BACH1, FANCJ; fanconi anemia group J protein [EC:5.6.2.3]
      K10728 TOPBP1; topoisomerase (DNA) II binding protein 1
    BRCA1-C complex
      K10605 BRCA1; breast cancer type 1 susceptibility protein [EC:2.3.2.27]
      K20773 RBBP8, CTIP; DNA endonuclease RBBP8 [EC:3.1.-.-]
      K10865 MRE11; double-strand break repair protein MRE11
      K10866 RAD50; DNA repair protein RAD50 [EC:3.6.-.-]
      K10867 NBN, NBS1; nibrin
    BRCA complex
      K10605 BRCA1; breast cancer type 1 susceptibility protein [EC:2.3.2.27]
      K08775 BRCA2, FANCD1; breast cancer 2 susceptibility protein
      K10897 PALB2, FANCN; partner and localizer of BRCA2
      K04482 RAD51; DNA repair protein RAD51
    Shu complex and associated proteins
      K25770 ZSWIM7, SWS1; zinc finger SWIM domain-containing protein 7
      K25771 SWSAP1; ATPase SWSAP1
      K22806 SPIDR; DNA repair-scaffolding protein
      K11267 PDS5; sister chromatid cohesion protein PDS5
      K22766 FIGNL1; fidgetin-like protein 1 [EC:5.6.2.-]
      K29177 SHU1; suppressor of hydroxyurea sensitivity protein 1
      K29178 SHU2; suppressor of hydroxyurea sensitivity protein 2
      K29180 CSM2; chromosome segregation in meiosis protein 2
      K29183 PSY3; platinum sensitivity protein 3
    RecA family proteins
      K04482 RAD51; DNA repair protein RAD51
      K10869 RAD51L1, RAD51B; RAD51-like protein 1
      K10870 RAD51L2, RAD51C; RAD51-like protein 2
      K10871 RAD51L3, RAD51D; RAD51-like protein 3
      K10879 XRCC2; DNA-repair protein XRCC2
      K10880 XRCC3; DNA-repair protein XRCC3
      K10957 RAD55; DNA repair protein RAD55
      K10958 RAD57; DNA repair protein RAD57
    Rad52 family proteins
      K10873 RAD52; DNA repair and recombination protein RAD52
      K10874 RDM1, RAD52B; RAD52 motif-containing protein 1
      K26556 RAD52-1; DNA repair RAD52-like protein 1, mitochondrial
      K26558 RAD52-2; DNA repair RAD52-like protein 2, chloroplastic
      K10959 RAD59; DNA repair protein RAD59
    Rad54 family proteins
      K10875 RAD54L, RAD54; DNA repair and recombination protein RAD54 and RAD54-like protein [EC:5.6.2.-]
      K10876 RAD54L2; RAD54-like protein 2 [EC:5.6.2.-]
      K10877 RAD54B; DNA repair and recombination protein RAD54B [EC:5.6.2.-]
    RecQ family DNA helicases
      K10899 RECQL; ATP-dependent DNA helicase Q1 [EC:5.6.2.4]
      K10900 WRN, RECQL2; werner syndrome ATP-dependent helicase [EC:5.6.2.4]
      K10901 BLM, RECQL3, SGS1; bloom syndrome protein [EC:5.6.2.4]
      K10730 RECQL4; ATP-dependent DNA helicase Q4 [EC:5.6.2.4]
      K10902 RECQL5; ATP-dependent DNA helicase Q5 [EC:5.6.2.4]
    Bloom's syndrome complex (BTR)
      K10901 BLM, RECQL3, SGS1; bloom syndrome protein [EC:5.6.2.4]
      K03165 TOP3; DNA topoisomerase III [EC:5.6.2.1]
      K10990 RMI1, BRAP75; RecQ-mediated genome instability protein 1
      K15364 NCE4, RMI1; RecQ-mediated genome instability protein 1
      K15365 RMI2; RecQ-mediated genome instability protein 2
    RPA (replication factor A)
      K07466 RFA1, RPA1, rpa; replication factor A1
      K10739 RFA2, RPA2; replication factor A2
      K10740 RPA3; replication factor A3
      K10741 RPA4; replication factor A4
    Protein phosphatase 4
      K15423 PPP4C; serine/threonine-protein phosphatase 4 catalytic subunit [EC:3.1.3.16]
      K15424 PPP4R1; serine/threonine-protein phosphatase 4 regulatory subunit 1
      K15425 PPP4R2; serine/threonine-protein phosphatase 4 regulatory subunit 2
      K17491 SMEK, PPP4R3; protein phosphatase 4 regulatory subunit 3
      K15426 PPP4R4; serine/threonine-protein phosphatase 4 regulatory subunit 4
    AP-5 complex
      K19022 AP5B1; AP-5 complex subunit beta-1
      K19023 AP5M1, MUDENG; AP-5 complex subunit mu-1
      K19024 AP5S1; AP-5 complex subunit sigma-1
      K19025 AP5Z1, SPG48; AP-5 complex subunit zeta-1
    SMC5-SMC6 complex
      K22803 SMC5; structural maintenance of chromosomes protein 5
      K22804 SMC6; structural maintenance of chromosomes protein 6
      K22805 FAM84A, NSE1; protein FAM84A
      K22817 NSMCE1, NSE1; non-structural maintenance of chromosomes element 1 [EC:2.3.2.27]
      K22756 NSMCE2, NSE2; E3 SUMO-protein ligase NSE2 [EC:2.3.2.-]
      K22823 NSMCE3, NSE3; non-structural maintenance of chromosomes element 3
      K22825 NSMCE4, NSE4; non-structural maintenance of chromosomes element 4
      K22826 EID3, NSMCE4B; EP300-interacting inhibitor of differentiation 3
      K26126 SLF1; SMC5-SMC6 complex localization factor protein 1
      K26127 SLF2; SMC5-SMC6 complex localization factor protein 2
      K28408 SIMC1; SUMO-interacting motif-containing protein 1
      K28409 NSE5; non-structural maintenance of chromosome element 5
      K28410 KRE29; DNA repair protein KRE29
    Other HR factors
      K10882 EME1, MMS4; crossover junction endonuclease EME1 [EC:3.1.22.-]
      K10883 EME2; crossover junction endonuclease EME2
      K20777 EXD2; exonuclease 3'-5' domain-containing protein 2 [EC:3.1.11.1]
      K08991 MUS81; crossover junction endonuclease MUS81 [EC:3.1.22.-]
      K10881 SHFM1, DSS1, RPN15; 26 proteasome complex subunit DSS1
      K10991 SWI5, SAE3; DNA repair protein Swi5/Sae3
      K10992 SFR1; Swi5-dependent recombination DNA repair protein 1
      K15078 SLX1; structure-specific endonuclease subunit SLX1 [EC:3.6.1.-]
      K10484 BTBD12, SLX4; structure-specific endonuclease subunit SLX4 (BTB/POZ domain-containing protein 12)
      K15079 SLX4; structure-specific endonuclease subunit SLX4
      K15338 GEN1, YEN1; holliday junction resolvase GEN1/YEN1 [EC:3.1.-.-]
      K19026 SPG11; spatacsin
      K19027 ZFYVE26; zinc finger FYVE domain-containing protein 26
      K20778 RAD51AP1; RAD51-associated protein 1
      K28888 NUCKS1; nuclear ubiquitous casein and cyclin-dependent kinase substrate 1
      K11339 MORF4L1, MRG15, EAF3; mortality factor 4-like protein 1
      K22544 SAMHD1; deoxynucleoside triphosphate triphosphohydrolase SAMHD1 [EC:3.1.5.-]
      K22810 FAM84B; protein FAM84B
      K23112 BRAT1; BRCA1-associated ATM activator 1
      K23456 CFAP410, C21ORF2; cilla- and flagella-associated protein
      K25065 HDGFL2; hepatoma-derived growth factor-related protein 2
      K25790 EMSY; BRCA2-interacting transcriptional repressor EMSY
      K25791 HSF2BP; heat shock factor 2-binding protein
      K26125 MMS22L; protein MMS22-like
      K09257 NFKBIL2; NF-kappa-B inhibitor-like protein 2
      K27262 BOD1L1; biorientation of chromosomes in cell division protein 1-like 1
      K27412 PARPBP; PCNA-interacting partner
      K27803 HROB; homologous recombination OB-fold protein
      K10737 MCM8; DNA helicase MCM8 [EC:5.6.2.4]
      K10738 MCM9; DNA helicase MCM9 [EC:5.6.2.4]
      K15047 HNRNPUL1, E1BAP5; heterogeneous nuclear ribonucleoprotein U-like protein 1
      K28611 HNRNPUL2; heterogeneous nuclear ribonucleoprotein U-like protein 2
      K28623 MRNIP; MRN complex-interacting protein
      K29002 RADX; RPA-related protein RADX
      K29038 RBM6; RNA-binding protein 6
      K29254 MND1; meiotic nuclear division protein 1
      K06695 PSMC3IP; 26S proteasome regulatory subunit, ATPase 3, interacting protein
      K22807 WRNexo; werner syndrome-like exonuclease [EC:3.1.11.-]
      K22685 WSS1; DNA-dependent metalloprotease WSS1 [EC:3.4.24.-]
      K26559 WHY1; single-stranded DNA-binding protein WHY1
      K26561 WHY2; single-stranded DNA-binding protein WHY2
      K26560 WHY3; single-stranded DNA-binding protein WHY3
      K14635 MPH1; ATP-dependent DNA helicase MPH1 [EC:5.6.2.4]
      K15080 SAW1; single-strand annealing weakened protein 1
      K26124 RTT101, CUL8; cullin 8
      K26122 MMS22; E3 ubiquitin-protein ligase substrate receptor MMS22
      K26123 MMS1; E3 ubiquitin-protein ligase linker protein MMS1
      K29248 SAE2, COM1; DNA endonuclease SAE2 [EC:3.1.-.-]
      K03657 uvrD, pcrA, SRS2; ATP-dependent DNA helicase UvrD/PcrA/SRS2 [EC:5.6.2.4]
  NHEJ (non-homologous end-joining)
    DNA-PK complex
      K10884 XRCC6, KU70, G22P1; ATP-dependent DNA helicase 2 subunit 1
      K10885 XRCC5, KU80, G22P2; ATP-dependent DNA helicase 2 subunit 2
      K06642 PRKDC; DNA-dependent protein kinase catalytic subunit [EC:2.7.11.1]
    MRX complex
      K10865 MRE11; double-strand break repair protein MRE11
      K10866 RAD50; DNA repair protein RAD50 [EC:3.6.-.-]
      K10868 XRS2; DNA repair protein XRS2
    DNA Ligase 4 complex
      K10777 LIG4, DNL4; DNA ligase 4 [EC:6.5.1.1]
      K10886 XRCC4; DNA-repair protein XRCC4
      K10980 NHEJ1, XLF; non-homologous end-joining factor 1
      K10982 LIF1; ligase-interacting factor 1
      K10983 NEJ1, LIF2; non-homologous end-joining protein 1
    X-family DNA polymerases
      K03512 POLL; DNA polymerase lambda [EC:2.7.7.7 4.2.99.-]
      K03513 POLM; DNA polymerase mu [EC:2.7.7.7]
      K00977 DNTT; DNA nucleotidylexotransferase [EC:2.7.7.31]
      K02330 POLB; DNA polymerase beta [EC:2.7.7.7 4.2.99.-]
      K10981 POL4; DNA polymerase IV [EC:2.7.7.7]
    Other NHEJ factors
      K10863 APTX; aprataxin [EC:3.6.1.70 3.6.1.71 3.6.1.72]
      K13295 APLF; aprataxin and PNK-like factor [EC:3.1.-.-]
      K10887 DCLRE1C, ARTEMIS, SCIDA; DNA cross-link repair 1C protein [EC:3.1.-.-]
      K19619 TDP2; tyrosyl-DNA phosphodiesterase 2 [EC:3.1.4.-]
      K23113 SMCHD1; structural maintenance of chromosomes flexible hinge domain-containing protein 1
      K23386 PWWP3, MUM1; PWWP domain-containing DNA repair factor 3
      K25772 PAXX; protein PAXX
      K26155 CYREN, MRI; cell cycle regulator of non-homologous end joining
      K25792 JMJD8; jumonji domain-containing protein 8
      K26128 SHLD1; shieldin complex subunit 1
      K26129 SHLD2; shieldin complex subunit 2
      K26130 SHLD3; shieldin complex subunit 3
      K27845 BEND4; BEN domain-containing protein 4
      K28738 IFFO; non-homologous end joining factor IFFO
  FA (Fanconi anemia) pathway
    FA core complex
      K10888 FANCA; fanconi anemia group A protein
      K10889 FANCB; fanconi anemia group B protein
      K10890 FANCC; fanconi anemia group C protein
      K10892 FANCE; fanconi anemia group E protein
      K10893 FANCF; fanconi anemia group F protein
      K10894 FANCG; fanconi anemia group G protein
      K10606 FANCL, PHF9; E3 ubiquitin-protein ligase FANCL [EC:2.3.2.27]
      K10896 FANCM; fanconi anemia group M protein
      K10898 FAAP24; fanconi anemia-associated protein
      K10993 FAAP100; fanconi anemia core complex 100 kDa subunit
    FA core complex binding factors
      K06054 HES1; hairy and enhancer of split 1
      K11511 APITD1, CENPS, MHF1; centromere protein S
      K15360 STRA13, CENPX, MHF2; centromere protein X
      K13960 UBE2T, HSPC150; ubiquitin-conjugating enzyme E2 T [EC:2.3.2.23]
    Bloom's syndrome complex (BTR)
      K10901 BLM, RECQL3, SGS1; bloom syndrome protein [EC:5.6.2.4]
      K03165 TOP3; DNA topoisomerase III [EC:5.6.2.1]
      K10990 RMI1, BRAP75; RecQ-mediated genome instability protein 1
      K15364 NCE4, RMI1; RecQ-mediated genome instability protein 1
      K15365 RMI2; RecQ-mediated genome instability protein 2
    FANCD2-I complex
      K10891 FANCD2; fanconi anemia group D2 protein
      K10895 FANCI; fanconi anemia group I protein
    Downstream FA components
      K10605 BRCA1; breast cancer type 1 susceptibility protein [EC:2.3.2.27]
      K08775 BRCA2, FANCD1; breast cancer 2 susceptibility protein
      K15362 BRIP1, BACH1, FANCJ; fanconi anemia group J protein [EC:5.6.2.3]
      K10897 PALB2, FANCN; partner and localizer of BRCA2
    Other FA pathway factors
      K15363 FAN1, MTMR15; fanconi-associated nuclease 1 [EC:3.1.21.- 3.1.4.1]
      K04482 RAD51; DNA repair protein RAD51
      K10870 RAD51L2, RAD51C; RAD51-like protein 2
